# hsa-miR-4529-3p

Organism: Homo sapiens
Source: miRTarBase
Content: experimentally tested microRNA to target interactions; genes are those of the organism named

Weak evidence from HITS-CLIP, PMID 19536157 (5):
- FRK (fyn related Src family tyrosine kinase)
- ATAD2B (ATPase family AAA domain containing 2B)
- ARK2C (arkadia (RNF111) C-terminal like ring finger ubiquitin ligase 2C)
- ABAT (4-aminobutyrate aminotransferase)
- ZNF224 (zinc finger protein 224)

Weak evidence from HITS-CLIP, PMID 23313552 (1):
REPIN1

Weak evidence from HITS-CLIP, PMID 23824327 (11):
CMKLR1 DENND6A DPH3 MGAT5 MYO18A MYOCD OR6A2 PRKX SAMD12 SPANXN1 SPANXN5

Weak evidence from HITS-CLIP, PMID 27418678 (1):
TTYH1

Weak evidence from PAR-CLIP, PMID 20371350 (4):
ZNF425, EEF2, RCC2, OPHN1

Weak evidence from PAR-CLIP, PMID 21572407 (2):
GATA6, ZIC5

Weak evidence from PAR-CLIP, PMID 22012620 (3):
HTR7 KCNMB1 PDZD8

Weak evidence from PAR-CLIP, PMID 22291592 (1):
- FITM2 (fat storage inducing transmembrane protein 2)

Weak evidence from PAR-CLIP, PMID 23446348 (2):
EN2 H2AC11

Weak evidence from PAR-CLIP, PMID 23592263 (3):
CACNA2D3, SACK1G, KRT8

Weak evidence from PAR-CLIP, PMID 24398324 (1):
- C6orf120 (chromosome 6 open reading frame 120)

Weak evidence from PAR-CLIP, PMID 26701625 (1):
E2F6
